arginine 2-monooxygenase
EC 1.13.12.1
Class: Oxidoreductases > Acting on single donors with incorporation of molecular oxygen (oxygenases) > With incorporation of one atom of oxygen (internal monooxygenases or internal mixed-function oxidases)
Systematic name: L-arginine:oxygen 2-oxidoreductase (decarboxylating)
Also called: arginine monooxygenase; arginine decarboxylase (incorrect); arginine oxygenase (decarboxylating); arginine decarboxy-oxidase

Reaction
  L-arginine + O2 = 4-guanidinobutanamide + CO2 + H2O

Reactions in KEGG
  L-Arginine + Oxygen <=> 4-Guanidinobutanamide + CO2 + H2O (R00559)

Substrates
  L-arginine; O2

Products
  4-guanidinobutanamide; CO2; H2O

Pathways
  Arginine and proline metabolism (map00330)
  Metabolic pathways (map01100)

Comment
  A flavoprotein. Also acts on canavanine and homoarginine.

History
  EC 1.13.12.1 created 1972

References
  Olomucki A et al. [Arginine oxygenase (decarboxylating). V. Purification and flavin nature] Biochim Biophys Acta 151:353-66 (1968) PMID:4295160
  NGUYEN-VAN-THOAI and OLOMUCKI A. [Arginine decarboxyoxidase. I. Characteristics and nature of the enzyme]. Biochim Biophys Acta 59:533-44 (1962) PMID:14479405
  NGUYEN-VAN-THOAI and OLOMUCKI A. [Arginine decarboxyoxidase. II. Oxidation of canavanine and homoarginine to beta-guanidoxy-propionamide and delta-guanidovaleramide]. Biochim Biophys Acta 59:545-52 (1962) PMID:14479406
